PRSS36 (Homo sapiens): relations recorded in Comparative Toxicogenomics Database

PRSS36 is affected by N(alpha)-methyl-L-tryptophan [PMID 31054353]; Resveratrol [PMID 23557933]; aflatoxin B1 [PMID 30157460]; atrazine [PMID 22378314]; benzo[a]pyrene [PMID 30157460]; butanal [PMID 26079696]; perfluorohexanesulfonic acid [PMID 25812627]; perfluorononanoic acid [PMID 25812627]; perfluorooctane-1-sulfonic acid [PMID 25812627]; perfluorooctanoic acid [PMID 25812627]; valproic acid [PMID 29154799].